Caption: The role of trehalose pathway in prokaryotes and eukaryotes. Trehalose in prokaryotes dramatically accumulates in osmotic or thermal stress conditions; it can signal from the bacteria to the plant cell stress tolerance and nitrogen and carbon metabolism. In plants, trehalose 6-phosphate (T6P) plays a central role regulating sugar metabolism and plant development. Glucose and trehalose are also important keys to several signaling and regulatory pathways and integrate external cues to adapt cells to abiotic stress, growth and development. It seems that TPS1 and ABI4 are part of the HXK1 signaling pathway. Other molecular actors in this network are the 14-3-3 proteins, which are known to interact with phosphoserine in diverse proteins including TPS; and SnRK1, which signals catabolism in starvation conditions, and is countered by T6P to induce anabolism. Thus, an important role of the trehalose biosynthesis pathway in higher plants would be the synthesis of small amounts of T6P and/or trehalose signaling molecules rather than accumulation of this latter as an osmoprotective compound.
Paper: Trehalose Metabolism: From Osmoprotection to Signaling. Gabriel Iturriaga, et al. Int J Mol Sci. 2009 Sep;10(9):3793-3810. PMC2769160, F3
Pathway figure: The role of trehalose pathway in prokaryotes and eukaryotes
